Organism: Macaca fascicularis (Crab-eating macaque) (Cynomolgus monkey)

Member: Ribitol-5-phosphate transferase FKTN, gene FKTN, UniProt Q60HG0, EC 2.7.8.-
  3-O-[beta-D-GalNAc-(1->3)-beta-D-GlcNAc-(1->4)-(O-6-P-alpha-D-Man)]-Thr-[protein] + CDP-L-ribitol => 3-O-[Rib-ol-P-3-beta-D-GalNAc-(1->3)-beta-D-GlcNAc-(1->4)-(O-6-P-alpha-D-Man)]-Thr-[protein] + CMP + H(+) [RHEA:36551]
  Location: Golgi apparatus membrane; Single-pass type II membrane protein. Cytoplasm. Nucleus
  Function: Catalyzes the transfer of CDP-ribitol to the distal N-acetylgalactosamine of the phosphorylated O-mannosyl trisaccharide (N-acetylgalactosamine-beta-3-N-acetylglucosamine-beta-4-(phosphate-6-)mannose), a carbohydrate structure present in alpha-dystroglycan (DAG1) (By similarity). This constitutes the first step in the formation of the ribitol 5-phosphate tandem repeat which links the phosphorylated O-mannosyl trisaccharide to the ligand binding moiety composed of repeats of 3-xylosyl-alpha-1,3-glucuronic acid-beta-1 (By similarity). May interact with and reinforce a large complex encompassing the outside and inside of muscle membranes. Could be involved in brain development (By similarity).
  Evidence for the pathway: by similarity
Member: Polypeptide N-acetylgalactosaminyltransferase 9, gene GALNT9, UniProt Q9GM01, EC 2.4.1.41
  L-seryl-[protein] + UDP-N-acetyl-alpha-D-galactosamine = a 3-O-[N-acetyl-alpha-D-galactosaminyl]-L-seryl-[protein] + UDP + H(+) [RHEA:23956]
  L-threonyl-[protein] + UDP-N-acetyl-alpha-D-galactosamine = a 3-O-[N-acetyl-alpha-D-galactosaminyl]-L-threonyl-[protein] + UDP + H(+) [RHEA:52424]
  Cofactors: Mn(2+)
  Location: Golgi apparatus membrane; Single-pass type II membrane protein
  Evidence for the pathway: by similarity
Member: Alpha-1,3-mannosyl-glycoprotein 4-beta-N-acetylglucosaminyltransferase A, gene MGAT4A, UniProt Q4R854, EC 2.4.1.145
  N(4)-{beta-D-GlcNAc-(1->2)-alpha-D-Man-(1->3)-[beta-D-GlcNAc-(1->2)-alpha-D-Man-(1->6)]-beta-D-Man-(1->4)-beta-D-GlcNAc-(1->4)-beta-D-GlcNAc}-L-asparaginyl-[protein] + UDP-N-acetyl-alpha-D-glucosamine => N(4)-{beta-D-GlcNAc-(1->2)-[beta-D-GlcNAc-(1->4)]-alpha-D-Man-(1->3)-[beta-D-GlcNAc-(1->2)-alpha-D-Man-(1->6)]-beta-D-Man-(1->4)-beta-D-GlcNAc-(1->4)-beta-D-GlcNAc}-L-asparaginyl-[protein] + UDP + H(+) [RHEA:16057]
  an N(4)-{beta-D-GlcNAc-(1->2)-alpha-D-Man-(1->3)-[alpha-D-Man-(1->6)]-beta-D-Man-(1->4)-beta-D-GlcNAc-(1->4)-beta-D-GlcNAc}-L-asparaginyl-[protein] + UDP-N-acetyl-alpha-D-glucosamine => an N(4)-{beta-D-GlcNAc-(1->2)-[beta-D-GlcNAc-(1->4)]-alpha-D-Man-(1->3)-[alpha-D-Man-(1->6)]-beta-D-Man-(1->4)-beta-D-GlcNAc-(1->4)-beta-D-GlcNAc}-L-asparaginyl-[protein] + UDP + H(+) [RHEA:69615]
  an N(4)-{beta-D-GlcNAc-(1->2)-alpha-D-Man-(1->3)-[beta-D-GlcNAc-(1->2)-[beta-D-GlcNAc-(1->6)]-alpha-D-Man-(1->6)]-beta-D-Man-(1->4)-beta-D-GlcNAc-(1->4)-beta-D-GlcNAc}-L-asparaginyl-[protein] + UDP-N-acetyl-alpha-D-glucosamine => an N(4)-{beta-D-GlcNAc-(1->2)-[beta-D-GlcNAc-(1->4)]-alpha-D-Man-(1->3)-[beta-D-GlcNAc-(1->2)-[beta-D-GlcNAc-(1->6)]-alpha-D-Man-(1->6)]-beta-D-Man-(1->4)-beta-D-GlcNAc-(1->4)-beta-D-GlcNAc}-L-asparaginyl-[protein] + UDP + H(+) [RHEA:69619]
  an N(4)-{beta-D-GlcNAc-(1->2)-alpha-D-Man-(1->3)-[beta-D-GlcNAc-(1->2)-alpha-D-Man-(1->6)]-beta-D-Man-(1->4)-beta-D-GlcNAc-(1->4)-[alpha-L-Fuc-(1->6)]-beta-D-GlcNAc}-L-asparaginyl-[protein] + UDP-N-acetyl-alpha-D-glucosamine => N(4)-{beta-D-GlcNAc-(1->2)-[beta-D-GlcNAc-(1->4)]-alpha-D-Man-(1->3)-[beta-D-GlcNAc-(1->2)-alpha-D-Man-(1->6)]-beta-D-Man-(1->4)-beta-D-GlcNAc-(1->4)-[alpha-L-Fuc-(1->6)]-beta-D-GlcNAc}-asparaginyl-[protein] + UDP + H(+) [RHEA:69623]
  an N(4)-{beta-D-GlcNAc-(1->2)-alpha-D-Man-(1->3)-[beta-D-Gal-(1->4)-beta-D-GlcNAc-(1->2)-alpha-D-Man-(1->6)]-beta-D-Man-(1->4)-beta-D-GlcNAc-(1->4)-beta-D-GlcNAc}-L-asparaginyl-[protein] + UDP-N-acetyl-alpha-D-glucosamine => an N(4)-{beta-D-GlcNAc-(1->2)-[beta-D-GlcNAc-(1->4)]-alpha-D-Man-(1->3)-[beta-D-Gal-(1->4)-beta-D-GlcNAc-(1->2)-alpha-D-Man-(1->6)]-beta-D-Man-(1->4)-beta-D-GlcNAc-(1->4)-beta-D-GlcNAc}-L-asparaginyl-[protein] + UDP + H(+) [RHEA:69627]
  N(4)-{beta-D-GlcNAc-(1->2)-alpha-D-Man-(1->3)-[alpha-D-Man-(1->3)-{alpha-D-Man-(1->6)}-alpha-D-Man-(1->6)]-beta-D-Man-(1->4)-beta-D-GlcNAc-(1->4)-beta-D-GlcNAc}-asparaginyl-[protein] + UDP-N-acetyl-alpha-D-glucosamine => N(4)-{beta-D-GlcNAc-(1->2)-[beta-D-GlcNAc-(1->4)]-alpha-D-Man-(1->3)-[alpha-D-Man-(1->3)-{alpha-D-Man-(1->6)}-alpha-D-Man-(1->6)]-beta-D-Man-(1->4)-beta-D-GlcNAc-(1->4)-beta-D-GlcNAc}-asparaginyl-[protein] + UDP + H(+) [RHEA:69631]
  N(4)-{beta-D-GlcNAc-(1->2)-alpha-D-Man-(1->3)-beta-D-Man-(1->4)-beta-D-GlcNAc-(1->4)-beta-D-GlcNAc}-asparaginyl-[protein] + UDP-N-acetyl-alpha-D-glucosamine => N(4)-{beta-D-GlcNAc-(1->2)-[beta-D-GlcNAc-(1->4)]-alpha-D-Man-(1->3)-beta-D-Man-(1->4)-beta-D-GlcNAc-(1->4)-beta-D-GlcNAc}-asparaginyl-[protein] + UDP + H(+) [RHEA:69635]
  Cofactors: a divalent metal cation
  Regulation: Inhibited by UDP.
  Location: Golgi apparatus membrane; Single-pass type II membrane protein. [Alpha-1,3-mannosyl-glycoprotein 4-beta-N-acetylglucosaminyltransferase A soluble form]: Secreted
  Evidence for the pathway: by similarity
Member: Alpha-1,3-mannosyl-glycoprotein 4-beta-N-acetylglucosaminyltransferase C, gene MGAT4C, UniProt Q4R4A8, EC 2.4.1.145
  N(4)-{beta-D-GlcNAc-(1->2)-alpha-D-Man-(1->3)-[beta-D-GlcNAc-(1->2)-alpha-D-Man-(1->6)]-beta-D-Man-(1->4)-beta-D-GlcNAc-(1->4)-beta-D-GlcNAc}-L-asparaginyl-[protein] + UDP-N-acetyl-alpha-D-glucosamine = N(4)-{beta-D-GlcNAc-(1->2)-[beta-D-GlcNAc-(1->4)]-alpha-D-Man-(1->3)-[beta-D-GlcNAc-(1->2)-alpha-D-Man-(1->6)]-beta-D-Man-(1->4)-beta-D-GlcNAc-(1->4)-beta-D-GlcNAc}-L-asparaginyl-[protein] + UDP + H(+) [RHEA:16057]
  Cofactors: a divalent metal cation
  Location: Golgi apparatus membrane; Single-pass type II membrane protein
  Function: Glycosyltransferase that participates in the transfer of N-acetylglucosamine (GlcNAc) to the core mannose residues of N-linked glycans. Catalyzes the formation of the GlcNAcbeta1-4 branch on the GlcNAcbeta1-2Manalpha1-3 arm of the core structure of N-linked glycans. Essential for the production of tri- and tetra-antennary N-linked sugar chains. Does not catalyze the transfer of GlcNAc to the Manalpha1-6 arm to form GlcNAcBeta1-4Manalpha1-6 linkage ('GnT-VI' activity) (By similarity).
Member: Dolichyl-diphosphooligosaccharide--protein glycosyltransferase subunit 1, gene RPN1, UniProt Q4R4T0
  Location: Endoplasmic reticulum membrane; Single-pass type I membrane protein
  Function: Subunit of the oligosaccharyl transferase (OST) complex that catalyzes the initial transfer of a defined glycan (Glc(3)Man(9)GlcNAc(2) in eukaryotes) from the lipid carrier dolichol-pyrophosphate to an asparagine residue within an Asn-Xaa-Ser/Thr consensus motif in nascent polypeptide chains, the first step in protein N-glycosylation. N-glycosylation occurs cotranslationally and the complex associates with the Sec61 complex at the channel-forming translocon complex that mediates protein translocation across the endoplasmic reticulum (ER). All subunits are required for a maximal enzyme activity.
  Evidence for the pathway: by similarity

Pathway: protein glycosylation (protein modification) in Macaca fascicularis (Crab-eating macaque) (Cynomolgus monkey).
